Secondary fatty alcohols
========================

SwissLipids class SLM:000782288.
Parent class: Fatty alcohols
Formula: CH2OR2
SMILES: *C(O)*
ChEBI: CHEBI:167095
Lipid structures in the class: 1